MNXR104833: Threonine aldolase

Reaction: L-threonine = glycine + acetaldehyde
Mass and charge balanced.
Compounds:
- L-threonine (MNXM142; chebi:57926), C4H9NO3, charge 0, SMILES C[C@@H](O)[C@H]([NH3+])C(=O)[O-]
- glycine (MNXM29; chebi:57305), C2H5NO2, charge 0, SMILES [NH3+]CC(=O)[O-]
- acetaldehyde (MNXM75; chebi:15343), C2H4O, charge 0, SMILES CC=O
EC numbers: 2.1.2.1 (glycine hydroxymethyltransferase); 4.1.2.48 (low-specificity L-threonine aldolase); 4.1.2.5 (L-threonine aldolase)

The same reaction in each source database:
- BiGG THRA (Threonine aldolase): Acetaldehyde + Glycine = L-Threonine
- BiGG THRA_1 (Threonine aldolase): Acetaldehyde + Glycine = L-Threonine
- BiGG THRA_m (Threonine aldolase): L-Threonine = Acetaldehyde + Glycine
- KEGG R00751 (L-threonine acetaldehyde-lyase (glycine-forming)): L-Threonine <=> Glycine + Acetaldehyde
- MetaCyc THREONINE-ALDOLASE-RXN: L-threonine <=> glycine + acetaldehyde
- Rhea 19625: L-threonine = acetaldehyde + glycine
- SABIO-RK 1110: L-Threonine = Glycine + Acetaldehyde
- ModelSEED rxn00541 (L-threonine acetaldehyde-lyase (glycine-forming); L-Threonine acetaldehyde-lyase; L-threonine acetaldehyde-lyase; L-threonine aldolase; R00751; Threonine aldolase; threonine aldolase): L-Threonine = Glycine + Acetaldehyde
- ModelSEED rxn32996 (Threonine aldolase; L-Threonine acetaldehyde-lyase; L-threonine acetaldehyde-lyase; L-threonine acetaldehyde-lyase (glycine-forming); L-threonine aldolase; rxn1567_x; threonine aldolase): L-Threonine = Glycine + Acetaldehyde
- ModelSEED rxn32998 (Threonine aldolase; L-Threonine acetaldehyde-lyase; L-threonine acetaldehyde-lyase; L-threonine acetaldehyde-lyase (glycine-forming); L-threonine aldolase; rxn1567_v; threonine aldolase): L-Threonine = Glycine + Acetaldehyde
- ModelSEED rxn35214 (threonine aldolase; L-Threonine acetaldehyde-lyase; L-threonine acetaldehyde-lyase; L-threonine acetaldehyde-lyase (glycine-forming); L-threonine aldolase; R_THRA; Threonine aldolase): L-Threonine = Glycine + Acetaldehyde
- VMH HMR_4284: L-threonine => Acetaldehyde + Glycine
- VMH THRAi: L-threonine => Glycine + Acetaldehyde
- VMH THRAr: L-threonine => Glycine + Acetaldehyde
